Text mining of the figure suggests these Homo sapiens genes: MTOR, TRADD, TRAF2, SOCS3, LEPR, STAT3, AGRP, NPY, PPARA
Text mining of the figure suggests these Mus musculus genes: Mtor, Tradd, Traf2, Ps, tp, Socs3, Lepr, Stat3, Agrp, Npy, Ppara

Caption: The adipocytokine signaling pathway as represented in the Kyoto Encyclopedia of Genes and Genomes (KEGG; http://www.genome.jp/kegg/kegg1.html) (; , ). Connections represent relations between adjacent molecules, with arrows representing activation and blunted lines representing inhibition. Dashed lines indicate an indirect effect. Microarray results found the following genes from this pathway to be up-regulated in FSL rats relative to SD rats: TRADD, acyl-CoA synthetase long-chain family member 1 (FACS; Acsl1), and mitogen activated protein kinase 10 (MAPK10, JNK). A conservative statistical analysis (EASE) indicated overrepresen-tation of this pathway (p=0.06). Results from our human studies indicated significant correlations between adiponectin (Adipo) levels and questionnaire measures of anxiety and depression. Significant correlations were not found between these measures and leptin (Lep) levels. Factors examined in the human component of this study are outlined in rectangles, while those factors found to be differentially regulated in FSL rats are circled.
Paper: Adipocytokine signaling is altered in flinders sensitive line rats, and adiponectin correlates in humans with some symptoms of depression. Clare J. Wilhelm, et al. Pharmacol Biochem Behav. ;103(3):643-651. PMC4408933, F3
Pathway figure: Adipocytokine signaling pathway as represented in the Kyoto Encyclopedia of Genes and Genomes (KEGG; http://www.genome.jp/kegg/kegg1.html) (; , )
